OR2T3 (Homo sapiens): relations recorded in Comparative Toxicogenomics Database

OR2T3 is affected by Resveratrol [PMID 23557933]; benzo[a]pyrene [PMID 27901495]; cadmium atom [PMID 24376830].